Causal activity model. Organism: Mus musculus.

1. activity of Cd101 [mutant phenotype: PMID 31199784]
   is causally upstream of or within T cell homeostasis [mutant phenotype: PMID 31199784]

2. activity of Cd101 [mutant phenotype: PMID 31199784]
   is causally upstream of or within myeloid cell differentiation [mutant phenotype: PMID 31199784]

3. activity of Cd101 [mutant phenotype: PMID 31199784]
   is causally upstream of or within response to insulin [mutant phenotype: PMID 31199784]

4. activity of Cd101 [mutant phenotype: PMID 31199784]
   is causally upstream of or within glucose metabolic process [mutant phenotype: PMID 31199784]

5. activity of Cd101 [mutant phenotype: PMID 31199784]
   is causally upstream of or within pancreas development [mutant phenotype: PMID 31199784]

6. activity of Cd101 [mutant phenotype: PMID 31199784]
   is causally upstream of or within immune response [mutant phenotype: PMID 31199784]

Gene products: Cd101

Model: Cd101 mouse PMID:31199784